Curated chemical-gene interactions, Comparative Toxicogenomics Database
Organism: Mus musculus

Interactions in context:
- CYP2D6 protein affects the methylation of the compound (PMID 12893130)

Compound: Tramadol (MeSH D014147)
